EC 3.4.21.108: HtrA2 peptidase (BRENDA) (part 6 of 7)
Reaction: cleavage of non-polar aliphatic amino-acids at the P1 position, with a preference for Val, Ile and Met. At the P2 and P3 positions, Arg is selected most strongly with a secondary preference for other hydrophilic residues

Variants (continued):
- V226K (increase in activtiy compared to weidl-type); Homo sapiens [Gieldon 2016]
- V226K (mutation in protease domain, significant increase in activity); Homo sapiens [Zurawa-Janicka 2013]
- V226K (variant has an increased activity with beta-casein and the peptide Ala(7-methoxycoumarin-4-acetic acid)-IRRVSYSF-(5-amido-2-nitro benzoic acid) at various temperatures); Homo sapiens [Jarzab 2016]
- V226K E429L (salt link formation is no longer possible, the increase of activity observed for mutant V226K ceased to exist); Homo sapiens [Zurawa-Janicka 2013]
- V226K/S306A (inactive); Homo sapiens [Gieldon 2016]
- V226W (mutation in proease domain, proteolytic activity similar to wild-type); Homo sapiens [Zurawa-Janicka 2013]
- V325D (inactive); Homo sapiens [Zurawa-Janicka 2013, Gieldon 2016]
- V328S (completely abolishes proteolytic activation); Bacteria [Meltzer 2008]
- V364W (mutation does not cause significant destabilizing or stabilizing effects on the thermal denaturation); Homo sapiens [Zurawa-Janicka 2013]
- V431D (variant has a decreased activity, especially with beta-casein); Homo sapiens [Jarzab 2016]
- W12C (HtrA2 variant); Homo sapiens [Simon-Sanchez 2008]
- Y361A (mature Omi with PDZ domain mutation, cannot interact with C-terminus of WTS, fails to cleave full-length WTS); synthetic construct [Kuninaka 2007]
- Y361W (mutation in proease domain, proteolytic activity similar to wild-type); Homo sapiens [Zurawa-Janicka 2013]

Subunits:
- the presence of the PDZ domain influences HtrA3 trimer formation. The C-terminal sequence of HtrA3 appears to have little effect on activity and oligomerization; Homo sapiens [Glaza 2015]
- x * 36000, active enzyme, SDS-PAGE; Homo sapiens [Hammer 2022]
- x * 43000, hemagglutinin-fused protein, SDS-PAGE; Plasmodium falciparum [Singh 2022]
- x * 47620, calculated, immature protein, x * 37900, calculated, mature protein, x * 37000, SDS-PAGE of mature protein; Penaeus monodon [Suwannaboon 2013]
- x * 55000, full-length enzyme, SDS-PAGE; Homo sapiens [Kummari 2021]
- x * about 40000, SDS-PAGE; Homo sapiens [Natu 2024]
- homotrimer; Homo sapiens [Bhuiyan 2008, Bhuiyan 2009]
- trimer; Homo sapiens [Parui 2022]
- trimer (3 * 36000, gel filtration); Mammalia [Li 2002]
- trimer (3 * 36000, mature enzyme, SDS-PAGE); Homo sapiens [Chaganti 2019]
- trimer (homotrimer, SDS-PAGE); Homo sapiens [Nam 2006]

Molecular weight:
- 110000 Da (determined by gel filtration); Homo sapiens [Bhuiyan 2008]
- 110000 Da (gel filtration); Mammalia [Li 2002]
- 110000 Da (trimer, determined by gel filtration); Homo sapiens [Bhuiyan 2009]
- 28000-44000 Da (low molecular masses detected due to full-length HtrA2/Omi regions or amino acid residues that are very susceptible to a high degree of proteolytic events in Escherichia coli expression systems); Homo sapiens [Seong 2004b]
- 33000 Da (dOmi-S, determined by SDS-PAGE and Western Blot analysis); Drosophila melanogaster [Khan 2008]
- 35000 Da (calculated from nucleotide sequence); Mammalia [Verhagen 2002]
- 35000 Da (cleaved form, mitochondrial import); Drosophila melanogaster [Tain 2009]
- 35000 Da (dOmi-L, determined by SDS-PAGE and Western Blot analysis); Drosophila melanogaster [Khan 2008]
- 35000 Da (determined by SDS-PAGE and Western Blot analysis); Homo sapiens [Plun-Favreau 2008]
- 35000 Da (endogenous Omi, SDS-PAGE); Mus musculus [Li 2010]
- 35000 Da (endogenous Omi/HtrA2, SDS-PAGE); Mus musculus [Kieper 2010]
- 35000 Da (mass spectroscopy experiments); Homo sapiens [Martins 2002]
- 36000 Da (3 * 36000, gel filtration); Mammalia [Li 2002]
- 36000 Da (HtrA2, determined by SDS-PAGE and Western Blot analysis); Homo sapiens [McCormick 2008]
- 36000 Da (Western blot, mature form); Homo sapiens [Kawamoto 2010]
- 36000 Da (cleaved, activated form); Homo sapiens [Bhuiyan 2009]
- 36000 Da (mature HtrA2, subcellular fractionationing); Homo sapiens [Park 2006]
- 36000 Da (mature protein, SDS-PAGE); Homo sapiens [Suzuki 2001]
- 36000 Da (predicted); Homo sapiens [Bhuiyan 2008]
- 37000 Da (cleaved form, mitochondrial import); Drosophila melanogaster [Tain 2009]
- 37000 Da (processed HtrA2, determined by SDS-PAGE and Western Blot analysis); Mus musculus [Chao 2008]
- 37000 Da (x * 47620, calculated, immature protein, x * 37900, calculated, mature protein, x * 37000, SDS-PAGE of mature protein); Penaeus monodon [Suwannaboon 2013]
- 37400 Da (mature HtrA2, determined by SDS-PAGE and Western blot analysis); Homo sapiens [Han 2008]
- 37900 Da (x * 47620, calculated, immature protein, x * 37900, calculated, mature protein, x * 37000, SDS-PAGE of mature protein); Penaeus monodon [Suwannaboon 2013]
- 38000 Da (SDS-PAGE); Homo sapiens [Hegde 2002]
- 38000 Da (unprocessed dOmi, determined by SDS-PAGE and Western Blot analysis); Drosophila melanogaster [Khan 2008]
- 39000 Da (mature HtrA2 protein); Mus musculus [Krick 2008]
- 40000 Da (determined by SDS-PAGE and Western Blot analysis); Homo sapiens [Narkiewicz 2008]
- 42000 Da (SDS-PAGE); Homo sapiens [Savopoulos 2000]
- 46000 Da (full-length protein); Drosophila melanogaster [Tain 2009]
- 47620 Da (x * 47620, calculated, immature protein, x * 37900, calculated, mature protein, x * 37000, SDS-PAGE of mature protein); Penaeus monodon [Suwannaboon 2013]
- 48840 Da; Homo sapiens [Simon-Sanchez 2008]
- 49000 Da (pro-HtrA2, determined by SDS-PAGE and Western Blot analysis); Homo sapiens [McCormick 2008]
- 49500 Da (HtrA2 precursor, determined by SDS-PAGE and Western blot analysis); Homo sapiens [Han 2008]
- 50000 Da (calculated from nucleic acid sequence, SDS-PAGE); Homo sapiens [Faccio 2000]
- 50000 Da (full-length HtrA2); Homo sapiens [Park 2006]
- 50000 Da (precursor HtrA2); Homo sapiens [Bhuiyan 2009]
- 50000 Da (unprocessed HtrA2, determined by SDS-PAGE and Western Blot analysis); Mus musculus [Chao 2008]
- 60000 Da (by immunoblotting); Mus musculus [Kim 2008]
- 61790 Da (GST-HtrA2, calculated by the Compute pI/Mw method at the ExPASy proteomics server of the Swiss Institute of Bioinformatics); Mus musculus [Kim 2008]
- 63000 Da (GST-HtrA2, by immunoblotting); Mus musculus [Kim 2008]
- 63000 Da (most of the purified GST-HtrA2 delta 133 proteins); Homo sapiens [Nam 2006]
- 77000 Da; Mus musculus [Seong 2004b]

pH optimum:
- 7.4 (assay at); Mammalia [Yang 2003]
- 7.5 (assay at); Mus musculus, Homo sapiens [Hartkamp 2010]
- 8 (assay at); Mammalia, Homo sapiens [Verhagen 2002, Balakrishnan 2009]

Temperature optimum:
- 37 °C (assay at); Mammalia, Homo sapiens, Mus musculus [Verhagen 2002, Balakrishnan 2009, Hartkamp 2010]
- 45 °C; Homo sapiens [Wysocka 2015a]
- 45 °C (activity increases about 14fold between 25 and 45 °C); Homo sapiens [Zurawa-Janicka 2013]

Temperature range:
- functions as a chaperonin at normal temperatures, but relies on its proteolytic activity to prevent the accumulation of misfolded proteins in the periplasmic space at higher temperatures; Escherichia coli [Vande Walle 2008]
- 20 °C (activity is practically negligible at 20 °C); Homo sapiens [Zurawa-Janicka 2013]
- 25-55 °C (enzyme activity rapidly increases with temperature and it drastically decreases at and above 60°C, no significant change in secondary structure from 25-70 °C or in the oligomeric size between 25-55 °C, but significant change in tertiary level from 25-60 °C); Homo sapiens [Zhang 2004]

pI:
- 6.7 (calculated from nucleotide sequence); Mammalia [Verhagen 2002]
- 9.4 (calculated); Penaeus monodon [Suwannaboon 2013]

Thermal stability:
- 30 °C (upon an increase in temperature the HtrA2 structure relaxes, the PDZ-protease interface becomes more exposed to the solvent, and significant conformational changes involving both domains occur at and above 30 °C); Homo sapiens [Zurawa-Janicka 2013]
- 74 °C (melting temperature, mutant S276C); Homo sapiens [Wagh 2018]
- 97.3 °C (melting temperature); Homo sapiens [Merski 2017]

Stability:
- enzyme undergoes autoproteolysis; Mus musculus, Homo sapiens [Gray 2000]

Storage:
- -20°C; Homo sapiens [Strauss 2005]
- -70°C, Tris-HCl buffer, 20% glycerol, several months; Homo sapiens [Seong 2004a]
- -70°C, Tris-HCl buffer, pH 7.6, 20% glycerol, several months; Homo sapiens [Seong 2004b]
- -80°C, HEPES-KOH buffer, pH 7.5; Homo sapiens [Suzuki 2004]
- -80°C, phosphate buffered saline, pH 7.4, 20% glycerol; Homo sapiens [Liu 2005b]

Crystal structure:
- comparison of wild-type and mutan S276C. In wild-type, water molecule number 377 forms an interaction between side chains of S276 and I270* of the adjacent molecule. In mutant S276C, this water molecule is absent; Homo sapiens [Wagh 2018]
- hanging drop vapor diffusion method; Mammalia [Li 2002]
- structure of the HtrA3 protease domain together with the PDZ domain. The protein forms a trimer; Homo sapiens [Glaza 2015]
- structures of variant V226K/S306A and V325D. Upon binding of specific peptide ligand NH2-GWTMFWV-COOH, the PDZ domains open more dynamically in the wild type protease compared to the V226K mutant, whereas the movement is not observed in the V325D mutant. The movement relies on a PDZ vs. protease domain rotation which opens the protease domain-PDZ interface; Homo sapiens [Gieldon 2016]
- to 1.65 A resolution. The catalytic triad in the HtrA2 wild-type structure is disrupted, with the nearest accessible H198 side chain atom positioned 5.9 A away from the carboxylate oxygen of D228 and separated from the hydroxyl of S306 by 7.4 A, requiring substantial rearrangements to reestablish a catalytically competent conformation. Dynamic protein motions are important to HtrA protease activity; Homo sapiens [Merski 2017]

Cloning:
- barely expressed full-length HtrA2/Omi as a GST fusion protein in Escherichia coli BL21; Homo sapiens [Seong 2004b]
- coexpression of Flag-tagged and Ndelta133 HtrA2 proteins and a myc-epitope-tagged GRIM-19 protein in MCF-7 cells. MCF-7 cells transfected with expression vectors coding for GFP-HtrA2 and GFP-HtrA2-S306A and GRIM-19; Homo sapiens [Ma 2007]
- constructs encoding C-terminal His6-tagged full-length dOmi or truncated mutants are generated using the pET-21a and the pVL-1393 transfer vector, proteins are overexpressed in Escherichia coli BL21DE3 and Sf9 insect cells, respectively; Drosophila melanogaster [Khan 2008]
- expressed in Escherichia coli (BL21) transformed with pRSET containing cDNA for full-length wild-type Omi or mutant; synthetic construct [Kuninaka 2007]
- expressed in Escherichia coli BL21 (DE3) pLysS cells; Homo sapiens [Chaganti 2019]
- expressed in Escherichia coli BL21(DE3) cells; Homo sapiens, Mus musculus [Parui 2022, Chung 2020]
- expressed in human embryonic kindney cells and in Escherichia coli; Homo sapiens [Kieper 2010]
- expressed in yeast as a bait protein in a two-hybrid assay and by transient transfection of Human embryonic kidney (HEK)-293 cells; Homo sapiens [Balakrishnan 2009]
- expression as GST fusions in Escherichia coli BL21; Homo sapiens [Seong 2004a]
- expression from pET-15b; Homo sapiens [Zhang 2004]
- expression in Escherichia coli; Homo sapiens, Penaeus monodon [Zurawa-Janicka 2013, Suwannaboon 2013, Wagh 2018, Glaza 2015, Gieldon 2016]
- expression in Escherichia coli and MEF cells from mnd2 mouse; Homo sapiens [Gupta 2004]
- expression in Escherichia coli BL21 (DE3); Homo sapiens [Murwantoko 2004]
- expression in Escherichia coli BL21 (DE3) pLysS; Homo sapiens [Suzuki 2004]
- expression in Escherichia coli BL21 Codon Plus (DE3)-RIL; Homo sapiens [Strauss 2005]
- expression of GST-HtrA2 delta 133 proteins in Escherichia coli BL21 from GST-HTRA2 delta 133 WT, S306 and F149D constructs; Homo sapiens [Nam 2006]
- HtrA2/Omi cDNA cloned into pEGFP-C3 at KpnI/XbaI sites. HeLa cells transfected with GFP-fused premature or mature HtrA2/Omi together with or without wild-type and constitutively active Akt. HEK-293 cells transfected with pcDNA3-Myc-HtrA2/Omi together with or without wild-type and constitutively active Akt; Homo sapiens [Yang 2007]
- into pDNA3.1+; Homo sapiens [McCormick 2008]
- into plasmid pEGFPN3 and plasmid pGEX-4T1-FLAG. Expression of GST-HtrA2 fusion protein in BL21 cells and in HEK-293 cells; Mus musculus [Kim 2008]
- into the pCR-Blunt vector and subsequently into the pAxCAwt cosmid for transfection; Rattus norvegicus [Inagaki 2008]
- into the vector pCMV/SPORT; Homo sapiens [Marabese 2008]
- into the vectors pCaSpeR-HS and pUASp; Drosophila melanogaster [Tain 2009]
- into the vectors pUASt and pTMR; Drosophila melanogaster [Yun 2008]
- overexpression in Escherichia coli BL21 (DE3) and expressed in Saccharomyces cerevisiae EGY48/pLexA-hPag and their mutants; Homo sapiens [Hong 2006]
- overexpression in HeLa cells and HEK-293 cells; Homo sapiens [Trencia 2004]
- overexpression of Nma11p in Saccharomyces cerevisiae strain BYa by insertion of a C-terminal GFP-tag to the BIR1ORF; Saccharomyces cerevisiae [Walter 2006]
- pCMV-HtrA2 plasmid encoding full-length HtrA2 with a C-terminal FLAG epitope tag transiently transfected into HEK-293 cells. Plasmid expressing either wild-type or mutant HtrA2 (pCMV-delta133 or pCMV-delta133 (S306A)) transiently transfected with a plasmid encoding full-length APP with a C-terminal Myc tag (pCMV-APP695M) and overexpression in HEK-293 cells; Homo sapiens [Park 2006]
- PDZ domain; Homo sapiens [Martins 2003]
- recombinantly expressed; Homo sapiens [Hartkamp 2010]
- subcloned into pET28a and propageted in Escherichia coli DH5alpha, expressed in Escherichia coli BL21 (DE3) pLys, overexpression in K269 cells; Homo sapiens [Liu 2005b]
- successful expression of full-length HtrA2/Omi as a GST fusion protein in Escherichia coli BL21 as compared to human HtrA2/Omi; Mus musculus [Seong 2004b]
- TAP-tagged HtrA2 stably expressed in HEK-293 cells; Homo sapiens [Plun-Favreau 2007]
- truncated version, expressed in Escherichia coli; Homo sapiens [Savopoulos 2000]
- ubiquitin carboxyl-terminal hydrolase L1 and HtrA2 are expressed as GST-fusion proteins in Escherichia coli; Mus musculus [Park 2011]
- yes into the ecdysone-inducible eukaryotic expression vector pIND; Homo sapiens [Han 2008]

Purification:
- 90% pure; Homo sapiens [Savopoulos 2000]
- affinity purified; Mus musculus [Kim 2008]
- by gel filtration; Homo sapiens [Plun-Favreau 2007]
- by glutathione-Sepharose 4B beads; Homo sapiens [Seong 2004a]
- by glutathione-Sepharose beads; Homo sapiens [Strauss 2005]
- by nickel affinity chromatography and HiTrap desalting; Homo sapiens [Suzuki 2004]
- glutathione 4B bead chromatography; Mus musculus [Park 2011]
- GST fusions purified by selective binding to glutathione-Sepharose 4B beads; Homo sapiens [Park 2006]
- immunopurified from HEK-293 T cells; Homo sapiens [Kuninaka 2007]
- mitochondrial and cytosolic fractions are prepared; Mus musculus [Chao 2008]
- mitochondrial fractions of HEK-293T cells are prepared; Homo sapiens [Han 2008]
- Ni-IDA affinity column chromatography; Homo sapiens [Chaganti 2019]
- Ni-NTA agarose column chromatography; Mus musculus [Chung 2020]
- Ni-NTA column chromatography; Homo sapiens, Sus scrofa [Natu 2024, Schmelter 2021]
- Ni-NTA column chromatography and Superdex 200 gel filtration; Homo sapiens [Parui 2022]
- on Ni-NTA agarose column; Homo sapiens [Zhang 2004]
- on Ni2+ agarose beads; synthetic construct [Kuninaka 2007]
- rapid purification of full-length HtrA2/Omi as a GST fusion under non-denaturing conditions by selective binding to glutathione-Sepharose 4B beads; Homo sapiens [Seong 2004b]
- rapid purification of GST-HtrA2 delta 133 proteins on glutathione-Sepharose 4B beads; Homo sapiens [Nam 2006]
- rapid purification of GST-HtrA2/Omi fusion proteins under non-denaturing conditions by selective binding to glutathione-Sepharose 4B beads; Mus musculus [Seong 2004b]
- recombinant enzyme by ProBondTM resin; Homo sapiens [Liu 2005b]
- sequential S-100 and S-200 gel filtration chromatography; Homo sapiens [Hong 2006]
- using TALON agarose; Drosophila melanogaster [Khan 2008]
- with Ni-NTA-agarose column; Homo sapiens [Murwantoko 2004]

References:
[Gray 2000] Gray, C.W.; Ward, R.V.; Karran, E.; Turconi, S.; Rowles, A.; Viglienghi, D.; Southan, C.; Barton, A.; Fantom, K.G.; West, A.; Savopoulos, J.; Hassan, N.J.; Clinkenbeard, H.; Hanning, C.; Amegadzie, B.; Davis, J.B.; Dingwall, C.; Livi, G.P.; Creasy, C.L. Characterization of human HtrA2, a novel serine protease involved in the mammalian cellular stress response (2000), Eur. J. Biochem., 267, 5699-5710.
[Yang 2003] Yang, Q.H.; Church-Hajduk, R.; Ren, J.; Newton, M.L.; Du, C. Omi/HtrA2 catalytic cleavage of inhibitor of apoptosis (IAP) irreversibly inactivates IAPs and facilitates caspase activity in apoptosis (2003), Genes Dev., 17, 1487-1496.
[Faccio 2000] Faccio, L.; Fusco, C.; Chen, A.; Martinotti, S.; Bonventre, J.V.; Zervos, A.S. Characterization of a novel human serine protease that has extensive homology to bacterial heat shock endoprotease HtrA and is regulated by kidney ischemia (2000), J. Biol. Chem., 275, 2581-2588.
[Hegde 2002] Hegde, R.; Srinivasula, S.M.; Zhang, Z.; Wassell, R.; Mukattash, R.; Cilenti, L.; DuBois, G.; Lazebnik, Y.; Zervos, A.S.; Fernandes-Alnemri, T.; Alnemri, E.S. Identification of Omi/HtrA2 as a mitochondrial apoptotic serine protease that disrupts inhibitor of apoptosis protein-caspase interaction (2002), J. Biol. Chem., 277, 432-438.
[Martins 2002] Martins, L.M.; Iaccarino, I.; Tenev, T.; Gschmeissner, S.; Totty, N.F.; Lemoine, N.R.; Savopoulos, J.; Gray, C.W.; Creasy, C.L.; Dingwall, C.; Downward, J. The serine protease Omi/HtrA2 regulates apoptosis by binding XIAP through a reaper-like motif (2002), J. Biol. Chem., 277, 439-444.
[Verhagen 2002] Verhagen, A.M.; Silke, J.; Ekert, P.G.; Pakusch, M.; Kaufmann, H.; Connolly, L.M.; Day, C.L.; Tikoo, A.; Burke, R.; Wrobel, C.; Moritz, R.L.; Simpson, R.J.; Vaux, D.L. HtrA2 promotes cell death through its serine protease activity and its ability to antagonize inhibitor of apoptosis proteins (2002), J. Biol. Chem., 277, 445-454.
[Martins 2003] Martins, L.M.; Turk, B.E.; Cowling, V.; Borg, A.; Jarrell, E.T.; Cantley, L.C.; Downward, J. Binding specificity and regulation of the serine protease and PDZ domains of HtrA2/Omi (2003), J. Biol. Chem., 278, 49417-49427.
[Suzuki 2001] Suzuki, Y.; Imai, Y.; Nakayama, H.; Takahashi, K.; Takio, K.; Takahashi, R. A serine protease, HtrA2, is released from the mitochondria and interacts with XIAP, inducing cell death (2001), Mol. Cell, 8, 613-621.
[Li 2002] Li, W.; Srinivasula, S.M.; Chai, J.; Li, P.; Wu, J.W.; Zhang, Z.; Alnemri, E.S.; Shi, Y. Structural insights into the pro-apoptotic function of mitochondrial serine protease HtrA2/Omi (2002), Nat. Struct. Biol., 9, 436-441.
[Savopoulos 2000] Savopoulos, J.W.; Carter, P.S.; Turconi, S.; Pettman, G.R.; Karran, E.H.; Gray, C.W.; Ward, R.V.; Jenkins, O.; Creasy, C.L. Expression, purification, and functional analysis of the human serine protease HtrA2 (2000), Protein Expr. Purif., 19, 227-234.
[Murwantoko 2004] Murwantoko, C.; Yano, M.; Ueta, Y.; Murasaki, A.; Kanda, H.; Oka, C.; Kawaichi, M. Binding of proteins to the PDZ domain regulates proteolytic activity of HtrA1 serine protease (2004), Biochem. J., 381, 895-904.
[Zhang 2004] Zhang, X.; Chang, Z Temperature dependent protease activity and structural properties of human HtrA2 protease (2004), Biochemistry (Moscow), 69, 687-692.
[Suzuki 2004] Suzuki, Y.; Takahashi-Niki, K.; Akagi, T.; Hashikawa, T.; Takahashi, R. Mitochondrial protease Omi/HtrA2 enhances caspase activation through multiple pathways (2004), Cell Death Differ., 11, 208-216.
[Nam 2006] Nam, M.K.; Seong, Y.M.; Park, H.J.; Choi, J.Y.; Kang, S.; Rhim, H. The homotrimeric structure of HtrA2 is indispensable for executing its serine protease activity (2006), Exp. Mol. Med., 38, 26-43.
[Hong 2006] Hong, S.K.; Cha, M.K.; Kim, I.H. Specific protein interaction of human Pag with Omi/HtrA2 and the activation of the protease activity of Omi/HtrA2 (2006), Free Radic. Biol. Med., 40, 275-284.
[Strauss 2005] Strauss, K.M.; Martins, L.M.; Plun-Favreau, H.; Marx, F.P.; Kautzmann, S.; Berg, D.; Gasser, T.; Wszolek, Z.; Mueller, T.; Bornemann, A.; Wolburg, H.; Downward, J.; Riess, O.; Schulz, J.B.; Krueger, R. Loss of function mutations in the gene encoding Omi/HtrA2 in Parkinson's disease (2005), Hum. Mol. Genet., 14, 2099-2111.
[Seong 2004a] Seong, Y.M.; Choi, J.Y.; Park, H.J.; Kim, K.J.; Ahn, S.G.; Seong, G.H.; Kim, I.K.; Kang, S.; Rhim, H. Autocatalytic processing of HtrA2/Omi is essential for induction of caspase-dependent cell death through antagonizing XIAP (2004), J. Biol. Chem., 279, 37588-37596.
[Gupta 2004] Gupta, S.; Singh, R.; Datta, P.; Zhang, Z.; Orr, C.; Lu, Z.; Dubois, G.; Zervos, A.S.; Meisler, M.H.; Srinivasula, S.M.; Fernandes-Alnemri, T.; Alnemri, E.S. The C-terminal tail of presenelin regulates Omi/HtrA2 protease activity (2004), J. Biol. Chem., 279, 45844-45854.
[Trencia 2004] Trencia, A.; Fiory, F.; Maitan, M.A.; Vito, P.; Barbagallo, A.P.; Perfetti, A.; Miele, C.; Ungaro, P.; Oriente, F.; Cilenti, L.; Zervos, A.S.; Formisano, P.; Beguinot, F. Omi/HtrA2 promotes cell death by binding and degrading the anti-apoptotic protein ped/pea-15 (2004), J. Biol. Chem., 279, 46566-46572.
[Walter 2006] Walter, D.; Wissing, S.; Madeo, F.; Fahrenkrog, B. The inhibitor-of-apoptosis protein Bir1p protects against apoptosis in S. cerevisiae and is a substrate for the yeast homologue of Omi/HtrA2 (2006), J. Cell Sci., 119, 1843-1851.
[Liu 2005b] Liu, M.L.; Liu, M.J.; Kim, J.M.; Kim, H.J.; Kim, J.H.; Hong, S.T. HtrA2 interacts with A beta peptide but does not directly alter its production or degradation (2005), Mol. Cell, 20, 83-89.
[Seong 2004b] Seong, Y.M.; Park, H.J.; Seong, G.H.; Choi, J.Y.; Yoon, S.J.; Min, B.R.; Kang, S.; Rhim, H. N-terminal truncation circumvents proteolytic degradation of the human HtrA2/Omi serine protease in Escherichia coli: rapid purification of a proteolytically active HtrA2/Omi (2004), Protein Expr. Purif., 33, 200-208.
[Meltzer 2008] Meltzer, M.; Hasenbein, S.; Hauske, P.; Kucz, N.; Merdanovic, M.; Grau, S.; Beil, A.; Jones, D.; Krojer, T.; Clausen, T.; Ehrmann, M.; Kaiser, M. Allosteric activation of HtrA protease DegP by stress signals during bacterial protein quality control (2008), Angew. Chem. Int. Ed. Engl., 47, 1332-1334.
[Kim 2008] Kim, G.Y.; Nam, M.K.; Kim, S.S.; Kim, H.Y.; Lee, S.K.; Rhim, H. A simple and rapid strategy for the molecular cloning and monitoring of mouse HtrA2 serine protease (2008), Biotechnol. Lett., 30, 397-403.
[Vande Walle 2008] Vande Walle, L.; Lamkanfi, M.; Vandenabeele, P. The mitochondrial serine protease HtrA2/Omi: an overview (2008), Cell Death Differ., 15, 453-460.
[Park 2006] Park, H.J.; Kim, S.S.; Seong, Y.M.; Kim, K.H.; Goo, H.G.; Yoon, E.J.; Min, d.o..S.; Kang, S.; Rhim, H. Beta-amyloid precursor protein is a direct cleavage target of HtrA2 serine protease. Implications for the physiological function of HtrA2 in the mitochondria (2006), J. Biol. Chem., 281, 34277-34287.
[Yang 2007] Yang, L.; Sun, M.; Sun, X.M.; Cheng, G.Z.; Nicosia, S.V.; Cheng, J.Q. Akt attenuation of the serine protease activity of HtrA2/Omi through phosphorylation of serine 212 (2007), J. Biol. Chem., 282, 10981-10987.
[Plun-Favreau 2007] Plun-Favreau, H.; Klupsch, K.; Moisoi, N.; Gandhi, S.; Kjaer, S.; Frith, D.; Harvey, K.; Deas, E.; Harvey, R.J.; McDonald, N.; Wood, N.W.; Martins, L.M.; Downward, J. The mitochondrial protease HtrA2 is regulated by Parkinsons disease-associated kinase PINK1 (2007), Nat. Cell Biol., 9, 1243-1252.
[Kuninaka 2007] Kuninaka, S.; Iida, S.I.; Hara, T.; Nomura, M.; Naoe, H.; Morisaki, T.; Nitta, M.; Arima, Y.; Mimori, T.; Yonehara, S.; Saya, H. Serine protease Omi/HtrA2 targets WARTS kinase to control cell proliferation (2007), Oncogene, 26, 2395-2406.
[Ma 2007] Ma, X.; Kalakonda, S.; Srinivasula, S.M.; Reddy, S.P.; Platanias, L.C.; Kalvakolanu, D.V. GRIM-19 associates with the serine protease HtrA2 for promoting cell death (2007), Oncogene, 26, 4842-4849.
[Plun-Favreau 2008] Plun-Favreau, H.; Gandhi, S.; Wood-Kaczmar, A.; Deas, E.; Yao, Z.; Wood, N.W. What have PINK1 and HtrA2 genes told us about the role of mitochondria in Parkinsons disease? (2008), Ann. N. Y. Acad. Sci., 1147, 30-36.
[Bhuiyan 2008] Bhuiyan, M.S.; Fukunaga, K. Activation of HtrA2, a mitochondrial serine protease mediates apoptosis: current knowledge on HtrA2 mediated myocardial ischemia/reperfusion injury (2008), Cardiovasc. ther., 26, 224-232.
[Khan 2008] Khan, F.S.; Fujioka, M.; Datta, P.; Fernandes-Alnemri, T.; Jaynes, J.B.; Alnemri, E.S. The interaction of DIAP1 with dOmi/HtrA2 regulates cell death in Drosophila (2008), Cell Death Differ., 15, 1073-1083.
[Marabese 2008] Marabese, M.; Mazzoletti, M.; Vikhanskaya, F.; Broggini, M. HtrA2 enhances the apoptotic functions of p73 on bax (2008), Cell Death Differ., 15, 849-858.
[Tain 2009] Tain, L.S.; Chowdhury, R.B.; Tao, R.N.; Plun-Favreau, H.; Moisoi, N.; Martins, L.M.; Downward, J.; Whitworth, A.J.; Tapon, N. Drosophila HtrA2 is dispensable for apoptosis but acts downstream of PINK1 independently from Parkin (2009), Cell Death Differ., 16, 1118-1125.
[Narkiewicz 2008] Narkiewicz, J.; Klasa-Mazurkiewicz, D.; Zurawa-Janicka, D.; Skorko-Glonek, J.; Emerich, J.; Lipinska, B. Changes in mRNA and protein levels of human HtrA1, HtrA2 and HtrA3 in ovarian cancer (2008), Clin. Biochem., 41, 561-569.
[Bhuiyan 2009] Bhuiyan, M.S.; Fukunaga, K. Mitochondrial serine protease HtrA2/Omi as a potential therapeutic target (2009), Curr. Drug Targets, 10, 372-383.
[Inagaki 2008] Inagaki, R.; Tagawa, K.; Qi, M.L.; Enokido, Y.; Ito, H.; Tamura, T.; Shimizu, S.; Oyanagi, K.; Arai, N.; Kanazawa, I.; Wanker, E.E.; Okazawa, H. Omi /HtrA2 is relevant to the selective vulnerability of striatal neurons in Huntingtons disease (2008), Eur. J. Neurosci., 28, 30-40.
[Simon-Sanchez 2008] Simon-Sanchez, J.; Singleton, A.B. Sequencing analysis of OMI/HTRA2 shows previously reported pathogenic mutations in neurologically normal controls (2008), Hum. Mol. Genet., 17, 1988-1993.
[Han 2008] Han, C.; Nam, M.K.; Park, H.J.; Seong, Y.M.; Kang, S.; Rhim, H. Tunicamycin-induced ER stress upregulates the expression of mitochondrial HtrA2 and promotes apoptosis through the cytosolic release of HtrA2 (2008), J. Microbiol. Biotechnol., 18, 1197-1202.
[Yun 2008] Yun, J.; Cao, J.H.; Dodson, M.W.; Clark, I.E.; Kapahi, P.; Chowdhury, R.B.; Guo, M. Loss-of-function analysis suggests that Omi/HtrA2 is not an essential component of the PINK1/PARKIN pathway in vivo (2008), J. Neurosci., 28, 14500-14510.
[Chao 2008] Chao, J.R.; Parganas, E.; Boyd, K.; Hong, C.Y.; Opferman, J.T.; Ihle, J.N. Hax1-mediated processing of HtrA2 by Parl allows survival of lymphocytes and neurons (2008), Nature, 452, 98-102.
[McCormick 2008] McCormick, A.L.; Roback, L.; Mocarski, E.S. HtrA2/Omi terminates cytomegalovirus infection and is controlled by the viral mitochondrial inhibitor of apoptosis (vMIA) (2008), PLoS Pathog., 4, e1000063.
[Krick 2008] Krick, S.; Shi, S.; Ju, W.; Faul, C.; Tsai, S.Y.; Mundel, P.; Boettinger, E.P. Mpv17l protects against mitochondrial oxidative stress and apoptosis by activation of Omi/HtrA2 protease (2008), Proc. Natl. Acad. Sci. USA, 105, 14106-14111.
[Balakrishnan 2009] Balakrishnan, M.P.; Cilenti, L.; Mashak, Z.; Popat, P.; Alnemri, E.S.; Zervos, A.S. THAP5 is a human cardiac-specific inhibitor of cell cycle that is cleaved by the proapoptotic Omi/HtrA2 protease during cell death (2009), Am. J. Physiol. Heart Circ. Physiol., 297, H643-H653.
[Kieper 2010] Kieper, N.; Holmstroem, K.M.; Ciceri, D.; Fiesel, F.C.; Wolburg, H.; Ziviani, E.; Whitworth, A.J.; Martins, L.M.; Kahle, P.J.; Krueger, R. Modulation of mitochondrial function and morphology by interaction of Omi/HtrA2 with the mitochondrial fusion factor OPA1 (2010), Exp. Cell Res., 316, 1213-1224.
[Hartkamp 2010] Hartkamp, J.; Carpenter, B.; Roberts, S.G. The Wilms tumor suppressor protein WT1 is processed by the serine protease HtrA2/Omi (2010), Mol. Cell, 37, 159-171.
[Kawamoto 2010] Kawamoto, Y.; Ito, H.; Kobayashi, Y.; Suzuki, Y.; Akiguchi, I.; Fujimura, H.; Sakoda, S.; Kusaka, H.; Hirano, A.; Takahashi, R. HtrA2/Omi-immunoreactive intraneuronal inclusions in the anterior horn of patients with sporadic and SOD1 mutant amyotrophic lateral sclerosis (2010), Neuropathol. Appl. Neurobiol., 36, 331-344.
[Li 2010] Li, B.; Hu, Q.; Wang, H.; Man, N.; Ren, H.; Wen, L.; Nukina, N.; Fei, E.; Wang, G. Omi/HtrA2 is a positive regulator of autophagy that facilitates the degradation of mutant proteins involved in neurodegenerative diseases (2010), Cell Death Differ., 17, 1773-1784.
[Park 2011] Park, D.W.; Nam, M.K.; Rhim, H. The serine protease HtrA2 cleaves UCH-L1 and inhibits its hydrolase activity: Implication in the UCH-L1-mediated cell death (2011), Biochem. Biophys. Res. Commun., 415, 24-29.
[Wysocka 2015a] Wysocka, M.; Wojtysiak, A.; Okonska, M.; Gruba, N.; Jarzab, M.; Wenta, T.; Lipinska, B.; Grzywa, R.; Sienczyk, M.; Rolka, K.; Lesner, A. Design and synthesis of new substrates of HtrA2 protease (2015), Anal. Biochem., 475, 44-52.
[Zurawa-Janicka 2013] Zurawa-Janicka, D.; Jarzab, M.; Polit, A.; Skorko-Glonek, J.; Lesner, A.; Gitlin, A.; Gieldon, A.; Ciarkowski, J.; Glaza, P.; Lubomska, A.; Lipinska, B. Temperature-induced changes of HtrA2(Omi) protease activity and structure (2013), Cell Stress Chaperones, 18, 35-51.
[Suwannaboon 2013] Suwannaboon, R.; Phiwsaiya, K.; Senapin, S.; Khunrae, P.; Rattanarojpong, T. The identification and expression of the full-length HtrA2 gene from Penaeus monodon (black tiger shrimp) (2013), Protein Expr. Purif., 92, 183-189.
[Jarzab 2016] Jarzab, M.; Wenta, T.; Zurawa-Janicka, D.; Polit, A.; Gieldon, A.J.; Wysocka, M.; Glaza, P.; Skorko-Glonek, J.; Ciarkowski, J.; Lesner, A.; Lipinska, B. Intra- and intersubunit changes accompanying thermal activation of the HtrA2(Omi) protease homotrimer (2016), Biochim. Biophys. Acta, 1864, 283-296 .
[Wagh 2018] Wagh, A.R.; Bose, K. Structural basis of inactivation of human counterpart of mouse motor neuron degeneration 2 mutant in serine protease HtrA2 (2018), Biosci. Rep., 38, BSR20181072 .
[Merski 2017] Merski, M.; Moreira, C.; Abreu, R.M.; Ramos, M.J.; Fernandes, P.A.; Martins, L.M.; Pereira, P.J.B.; Macedo-Ribeiro, S. Molecular motion regulates the activity of the mitochondrial serine protease HtrA2 (2017), Cell Death Dis., 8, e3119 .
[Glaza 2015] Glaza, P.; Osipiuk, J.; Wenta, T.; Zurawa-Janicka, D.; Jarzab, M.; Lesner, A.; Banecki, B.; Skorko-Glonek, J.; Joachimiak, A.; Lipinska, B. Structural and functional analysis of human HtrA3 protease and its subdomains (2015), PLoS ONE, 10, e0131142 .
[Gieldon 2016] Gieldon, A.; Zurawa-Janicka, D.; Jarzab, M.; Wenta, T.; Golik, P.; Dubin, G.; Lipinska, B.; Ciarkowski, J. Distinct 3D architecture and dynamics of the human HtrA2(Omi) protease and its mutated variants (2016), PLoS ONE, 11, e0161526 .
[Natu 2024] Natu, K.; Dutta, S.; Bose, K. cFLIP - An interacting partner and a novel substrate for pro-apoptotic serine protease HtrA2 (2024), Biochem. Biophys. Rep., 38, 101682.
[Parui 2022] Parui, A.L.; Singh, N.; Dutta, S.; Bose, K. Role of conserved regulatory loop residues in allosteric propagation of serine protease HtrA2 (2022), Biochem. Biophys. Res. Commun., 594, 63-68.
[Chaganti 2019] Chaganti, L.K.; Dutta, S.; Kuppili, R.R.; Mandal, M.; Bose, K. Structural modeling and role of HAX-1 as a positive allosteric modulator of human serine protease HtrA2 (2019), Biochem. J., 476, 2965-2980.
[Kummari 2021] Kummari, R.; Dutta, S.; Patil, S.; Mudrale, S.P.; Bose, K. Elucidating the role of GRIM-19 as a substrate and allosteric activator of pro-apoptotic serine protease HtrA2 (2021), Biochem. J., 478, 1241-1259.
[Schmelter 2021] Schmelter, C.; Fomo, K.N.; Perumal, N.; Pfeiffer, N.; Grus, F.H. Regulation of the HTRA2 protease activity by an inhibitory antibody-derived peptide ligand and the influence on HTRA2-specific protein interaction networks in retinal tissues (2021), Biomedicines, 9, 1013.
[Hammer 2022] Hammer, L.; Levin-Salomon, V.; Yaeli-Slonim, N.; Weiss, M.; Dekel-Bird, N.P.; Olender, T.; Porat, Z.; Winograd-Katz, S.; Savidor, A.; Levin, Y.; Bialik, S.; Geiger, B.; Kimchi, A. A new function for the serine protease HtrA2 in controlling radiation-induced senescence in cancer cells (2022), Mol. Oncol., 16, 1365-1383.
[Singh 2022] Singh, S.; Datta, G.; Jain, S.; Thakur, V.; Arora, P.; Muneer, A.; Asad, M.; Ali, S.; Mohmmed, A. Dual role of an essential HtrA2/Omi protease in the human malaria parasite Maintenance of mitochondrial homeostasis and induction of apoptosis-like cell death under cellular stress (2022), PLoS Pathog., 18, e1010932.
[Chung 2020] Chung, H.J.; Jamal, M.A.H.M.; Hong, S.T. The function of bacterial HtrA is evolutionally conserved in mammalian HtrA2/Omi (2020), Sci. Rep., 10, 5284.